A lipid-related gene of Saccharomyces cerevisiae S288c (LIPID MAPS Proteome Database).

Function: Involved in endocytosis and clathrin cage assembly
Function: Involved in endocytosis and clathrin cage assembly. {ECO:0000269 PubMed:14704157, ECO:0000269 PubMed:9531549}.
Similarity: Belongs to the AP180 family
Similarity: Belongs to the AP180 family. {ECO:0000305}.
Similarity: Contains 1 ENTH (epsin N-terminal homology) domain
Similarity: Contains 1 ENTH (epsin N-terminal homology) domain. {ECO:0000255 PROSITE-ProRule:PRU00243}.
Subcellular Location: Bud. Bud neck. Cell membrane; Peripheral membrane protein; Cytoplasmic side. Cytoplasm.
Subunit: Interacts with PAN1 and the clathrin heavy and light chains CHC1 and CLC1
Subunit: Interacts with PAN1 and the clathrin heavy and light chains CHC1 and CLC1. {ECO:0000269 PubMed:9531549}.
GO function: 1-phosphatidylinositol binding (IEA); clathrin binding (TAS)
GO process: clathrin coat assembly (IEA); endocytosis (IPI)
GO component: actin cortical patch (TAS); clathrin coat (IEA); plasma membrane (IEA)
Domains: AP180 N-terminal homology (ANTH) domain; ENTH_VHS; Epsin-like_N; Phosphoinositide-binding clathrin adaptor, domain 2

Name of this entry: YAP1801, Yap1801p (Saccharomyces cerevisiae S288c).